Organism: Homo sapiens
Source: CORUM
Cell line: Sf9 cells
Purification: coimmunoprecipitation
Reference: PMID 25733868

Subunits (3):
- GNAS (GNAS complex locus): Guanine nucleotide-binding protein G(s) subunit alpha isoforms short
- GNB1 (G protein subunit beta 1): Guanine nucleotide-binding protein G(I)/G(S)/G(T) subunit beta-1
- GNG8 (G protein subunit gamma 8): Guanine nucleotide-binding protein G(I)/G(S)/G(O) subunit gamma-8

Complex: Heterotrimeric G protein complex (GNAS-L, GNB1, GNG8)
GNAS is alternatively spliced, the variant in this complex is GNAS-L.
Synonyms: GNAS-L-GNB1-GNG8 complex; G protein alpha-beta-gamma trimer; G-protein alpha(s)-L-beta1-gamma8 complex
Functions: heterotrimeric G-protein complex; signal transduction; regulation of G protein-coupled receptor signaling pathway
